# PTK2B-PTPN11 complex

Organism: Homo sapiens
Source: CORUM
Cell line: human multiple myeloma cells
Purification: far western blotting; flag tag
Reference: PMID 10880513

IL-6 triggers selective activation of SHP2 and its association with RAFTK in Dex-treated multiple myeloma cells. SHP2 mediates the anti-apoptotic effect of IL-6 and suggest SHP2 as a novel therapeutic target in multiple myeloma (PMID: 10880513).

Subunits (2):
- PTK2B (protein tyrosine kinase 2 beta): Protein-tyrosine kinase 2-beta
- PTPN11 (protein tyrosine phosphatase non-receptor type 11): Tyrosine-protein phosphatase non-receptor type 11

Synonyms: RAFTK-SHP2 complex
Functions: protein tyrosine kinase activity; protein tyrosine kinase binding
Drugs: Lorlatinib impacts focal adhesion signaling and shows polypharmacology in ROS1+ lung cancer by targeting ROS1 and PYK2 (PMID: 37848034).
